Pathway figure: Genes of the insulin/IGF-2 signaling pathway are required for induced stress resistance and induced life extension
Paper: Hormesis and aging in Caenorhabditis elegans. James R. Cypser, et al. Exp Gerontol. ;41(10):935-939. PMC1847401, F4
Candidate Homo sapiens genes, from OCR of the figure and alias matching: PDK1, AKT1, SGK1

Caption: Genes of the insulin/IGF-2 signaling pathway are required for induced stress resistance and induced life extension. daf-18 appears to be required for heat-induced thermotolerance independently of daf-16. However, the daf-12, daf-16 and daf-18 mutants tested were all found to be defective for life extension induced by heat pretreatment. (Modified from ).
